Organism: Homo sapiens
Source: DIANA-TarBase

Experimentally supported targets (66):
- ABCA5 (ATP binding cassette subfamily A member 5)
- ANKIB1 (ankyrin repeat and IBR domain containing 1)
- ARF3 (ARF GTPase 3)
- ARPC3 (actin related protein 2/3 complex subunit 3)
- ARPP19 (cAMP regulated phosphoprotein 19)
- BAZ2B (bromodomain adjacent to zinc finger domain 2B)
- BEND7 (BEN domain containing 7)
- BMPR2 (bone morphogenetic protein receptor type 2)
- CALU (calumenin)
- CAND1 (cullin associated and neddylation dissociated 1)
- CEP44 (centrosomal protein 44)
- DDX21 (DExD-box helicase 21)
- DDX5 (DEAD-box helicase 5)
- ELOVL6 (ELOVL fatty acid elongase 6)
- FCHSD2 (FCH and double SH3 domains 2)
- GJA1 (gap junction protein alpha 1)
- GPR158 (G protein-coupled receptor 158)
- GPR3 (G protein-coupled receptor 3)
- GPSM1 (G protein signaling modulator 1)
- HIPK3 (homeodomain interacting protein kinase 3)
- INPP5F (inositol polyphosphate-5-phosphatase F)
- JMJD1C (jumonji domain containing 1C)
- KANSL1 (KAT8 regulatory NSL complex subunit 1)
- LGI2 (leucine rich repeat LGI family member 2)
- LIMA1 (LIM domain and actin binding 1)
- LPP (LIM domain containing preferred translocation partner in lipoma)
- MED13 (mediator complex subunit 13)
- MIMS2 (mitochondrial inner membrane structural 2)
- MMD (monocyte to macrophage differentiation associated)
- MPHOSPH8 (M-phase phosphoprotein 8)
- NDRG1 (N-myc downstream regulated 1)
- NEDD9 (neural precursor cell expressed, developmentally down-regulated 9)
- NEURL3 (neuralized E3 ubiquitin protein ligase 3)
- NEUROD1 (neuronal differentiation 1)
- PAM (peptidylglycine alpha-amidating monooxygenase)
- PAPOLA (poly(A) polymerase alpha)
- PFN2 (profilin 2)
- PIK3C2A (phosphatidylinositol-4-phosphate 3-kinase catalytic subunit type 2 alpha)
- PNP (purine nucleoside phosphorylase)
- PRPS2 (phosphoribosyl pyrophosphate synthetase 2)
- PTGS2 (prostaglandin-endoperoxide synthase 2)
- PTMA (prothymosin alpha)
- PXYLP1 (2-phosphoxylose phosphatase 1)
- RBMXL1 (RBMX like 1)
- SACS (sacsin molecular chaperone)
- SANBR (SANT and BTB domain regulator of CSR)
- SCD (stearoyl-CoA desaturase)
- SCG5 (secretogranin V)
- SMARCA5 (SNF2 related chromatin remodeling ATPase 5)
- SOX9 (SRY-box transcription factor 9)
- SPEN (spen family transcriptional repressor)
- SSH1 (slingshot protein phosphatase 1)
- SUN2 (Sad1 and UNC84 domain containing 2)
- TDRD7 (tudor domain containing 7)
- TLK1 (tousled like kinase 1)
- TMEM135 (transmembrane protein 135)
- TMX4 (thioredoxin related transmembrane protein 4)
- TNRC6A (trinucleotide repeat containing adaptor 6A)
- UBE4A (ubiquitination factor E4A)
- VIT (vitrin)
- WASL (WASP like actin nucleation promoting factor)
- WIPI2 (WD repeat domain, phosphoinositide interacting 2)
- XPO7 (exportin 7)
- ZFP36L1 (ZFP36 like 1 zinc finger CCCH-type)
- ZNF644 (zinc finger protein 644)
- ZZZ3 (zinc finger ZZ-type containing 3)

microRNA: hsa-miR-1-3p
